Astrocytic Calcium and cAMP in Neurodegenerative Diseases
Astrocytic Calcium and cAMP in Neurodegenerative Diseases. Marta Sobolczyk, et al. Front Cell Neurosci. 2022;16:889939. PMC9161693, F1

Schematic diagram of astrocytic Ca2+ and cAMP signaling pathways discussed in this review. The action of active GTP-bound Gαi and GTP-bound Gαo stimulates or inhibits transmembrane adenylyl cyclase (tmAC) that produces cAMP. The tmAC may also be controlled indirectly via store-operated Ca2+ entry (SOCE). To maintain Ca2+ homeostasis in the ER, SOCE is orchestrated through the interaction between store-operated plasma membrane calcium channels, called Orai or transient receptor potential (TRP) channel, and can stimulate SERCA pump activity once Ca2+ levels fall below the threshold levels. In particular, this mechanism is generated when Ca2+ stores in the ER are depleted upon activation of inositol 1,4,5-trisphosphate (IP3) receptor via Gαq-phospholipase C (PLC)-IP3 signal transduction pathway. In turn, the DAG produced from PIP2 hydrolysis can also catalyze cAMP synthesis. Another activator of cAMP is Ca2+ sensitive soluble adenylyl cyclase (sAC). cAMP itself and cAMP-dependent proteins (Epac PKA, and HCN channels) can differently transmit Ca2+ signals supporting various astrocytic functions including gliotransmission, glycogen metabolism or synaptic homeostasis.

Candidate Homo sapiens genes, from OCR of the figure and alias matching: MCU, DES, ADA
Candidate Mus musculus genes, from OCR of the figure and alias matching: Mcu, Des, Ada, Mv
